Ligand: Cldn1
Organism: Mus musculus
Protein name: Claudin-1

Receptors in cell-cell communication lists:
- Cldn1 (Claudin-1): listed by CellChatDB v2; CLDN signalling; cell-cell contact; PMID 31942240